Regulon: UxuR2 regulon
Organism: Verminephrobacter eiseniae EF01-2
Source: RegPrecise 3
Regulator type: Transcription factor
Size: 20 genes in 3 operons
Method: comparative genomics reconstruction; positions are relative to the first gene's start codon
Biological process: Glucuronate utilization; Galacturonate utilization
Regulator family: GntR/Others
Regulator locus tag: Veis_1542, Veis_0743
Regulog: UxuR2 - Comamonadaceae

Regulated operons:
- uxuR2-dctP-dctP-dctQ-dctM-uxaA. Site: GAATTGGCCTTACCAATTT at -62 (score 5.1). Genes: uxuR2 (Veis_1542): Predicted transcriptional regulator for glucuronate/galacturonate utilization, GntR family; dctP (Veis_1541): TRAP-type transport system, periplasmic component, predicted N-acetylneuraminate-binding protein; dctP (Veis_1540): TRAP-type transport system, periplasmic component, predicted N-acetylneuraminate-binding protein; dctQ (Veis_1539): TRAP-type C4-dicarboxylate transport system, small permease component; dctM (Veis_1538): TRAP-type C4-dicarboxylate transport system, large permease component; uxaA (Veis_1537): Altronate/Galactarate hydrolase (EC 4.2.1.7).
- uxuR3-Vapar_2878-idnD/tdh-Vapar_2880-Vapar_2881-Vapar_2882-Bpro_3978-mtlD-Pnap_1486. Site: TAATTGGTCTATCCAATTT at -25 (score 5.3). Genes: uxuR3 (Veis_3567): Predicted transcriptional regulator for glucuronate utilization, GntR family; Vapar_2878 (Veis_3566): Amino acid ABC transporter, periplasmic amino acid-binding protein; idnD/tdh (Veis_3565): L-idonate 5-dehydrogenase (EC 1.1.1.264); Vapar_2880 (Veis_3564): Amino acid ABC transporter, inner membrane subunit; Vapar_2881 (Veis_3563): Amino acid ABC transporter, inner membrane subunit; Vapar_2882 (Veis_3562): Amino acid transport ATP-binding protein GlnQ (TC 3.A.1.3.2); Bpro_3978 (Veis_3561): Mandelate racemase/muconate lactonizing enzyme, C-terminal domain protein; mtlD (Veis_3560): D-mannonate oxidoreductase (EC 1.1.1.57); Pnap_1486 (Veis_3559): 2-dehydro-3-deoxygluconate kinase (EC 2.7.1.45).
- uxuR2-3-argE-ddpA-dppB-dppC. Site: CGATTGGCCTGACCATTGA at -38 (score 4.9). Genes: uxuR2-3 (Veis_0743): Predicted transcriptional regulator for glucuronate/galacturonate utilization, GntR family; argE (Veis_0744): Acetylornithine deacetylase/succinyl-diaminopimelate desuccinylase (EC 3.5.1.16); ddpA (Veis_0745): Oligopeptide ABC transporter, periplasmic oligopeptide-binding protein OppA (TC 3.A.1.5.1); dppB (Veis_0746): Putative polyamine transporter; Oligopeptide transport system permease protein OppB (TC 3.A.1.5.1); dppC (Veis_0747): Putative polyamine transporter; Oligopeptide transport system permease protein OppC (TC 3.A.1.5.1).
